# Human prothrombin complex, freeze-dried concentrated
KEGG drug D10884

Efficacy:
  Bleeding suppressant, Replenisher (coagulation factor)

Classification:
  Therapeutic category of drugs in Japan > 6  Agents against pathologic organisms and parasites > 63  Biological preparations > 634  Human blood preparations > 6343  Plasma preparations
  New drug approvals in Japan [br08318.html] > Drugs with new active ingredients

Comment:
  Therapeutic category: 6343
  Product: D10884<JP>

Cross-references:
  PubChem: 333497493
  » Japanese version   » Back
